L-tryptophan biosynthesis in Thermococcus gammatolerans (strain DSM 15229 / JCM 11827 / EJ3)

Class: Amino-acid biosynthesis

Sub-pathway: L-tryptophan from chorismate
Step 5 of 5: Tryptophan synthase beta chain, gene trpB (TGAM_1811), UniProt C5A1P4, EC 4.2.1.20
  (1S,2R)-1-C-(indol-3-yl)glycerol 3-phosphate + L-serine = D-glyceraldehyde 3-phosphate + L-tryptophan + H2O [RHEA:10532]
  Cofactors: pyridoxal 5'-phosphate
  Evidence for the pathway: by sequence model
